Reaction: a (9Z,12Z)-octadecadienoyl-containing triacyl-sn-glycerol + an N-(omega-hydroxy-ultra-long chain fatty acyl)-sphing-4-enine = an N-(omega-(9Z,12Z-octadecadienoyloxy)-ultra-long chain fatty acyl)-sphing-4-enine + a diacylglycerol
Not balanced or not checked.
Compounds:
- a (9Z,12Z)-octadecadienoyl-containing triacyl-sn-glycerol (MNXM1089575; chebi:144774), C6H5O6*3, charge 0, SMILES [*]C(=O)OCC(COC([*])=O)OC([*])=O
- an N-(omega-hydroxy-ultra-long chain fatty acyl)-sphing-4-enine (MNXM1133386; chebi:157663), C20H39NO4*, charge 0, SMILES CCCCCCCCCCCCC/C=C/[C@@H](O)[C@H](CO)NC(=O)[*]CO
- an N-(omega-(9Z,12Z-octadecadienoyloxy)-ultra-long chain fatty acyl)-sphing-4-enine (MNXM1133385; chebi:157662), C38H69NO5*, charge 0, SMILES CCCCC/C=C\C/C=C\CCCCCCCC(=O)OC[*]C(=O)N[C@@H](CO)[C@H](O)/C=C/CCCCCCCCCCCCC
- a diacylglycerol (MNXM738567; chebi:18035), C3H5O3*3, charge 0, SMILES [*]OCC(CO[*])O[*]

The same reaction in each source database:
- Rhea: an N-(omega-hydroxy-ultra-long chain fatty acyl)-sphing-4-enine + a (9Z,12Z)-octadecadienoyl-containing triacyl-sn-glycerol = an N-(omega-(9Z,12Z-octadecadienoyloxy)-ultra-long chain fatty acyl)-sphing-4-enine + a diacylglycerol

Names: omega-hydroxyceramide transacylase
EC numbers: 2.3.1.296 (omega-hydroxyceramide transacylase)
Source identifiers: Rhea 65692
MetaNetX MNXR194492
